Decoding type I and III interferon signalling during viral infection
Decoding type I and III interferon signalling during viral infection. Emily V. Mesev, et al. Nat Microbiol. 2019;4(6):914-924. PMC6554024, F5

Following IFN binding to their receptor in an autocrine or paracrine manner, a signalling cascade takes place that results in the transcription and expression of ISGs. These ISGs are critical for establishing an antiviral state in the host and bystander cells. Different viruses have evolved to antagonize this pathway at virtually all stages, indicated by blunt end arrows. Solid arrows indicate direct pathway connections. The asterisk indicates viral antagonism by an unknown mechanism. See Table for specific mechanisms at each stage.

Text mining of the figure suggests these Homo sapiens genes: TYK2, JAK1, STAT1, IRF9, STAT2
